GPHN (gephyrin)
Signalling relations curated in SPIKE. Organism: Homo sapiens.

- Upstream: MYC activates (+) GPHN by transcription regulation. MYC putative target genes [Zeller 2006, PMID 17093053]
- Interacts with: MTOR [PMID 10325225]